Transcription factor: STXBP1 (syntaxin binding protein 1)
Species: Homo sapiens
Database: OmniPath curated transcription factor targets

Targets, with the resources that list them (1):
- SNAP25_STX1A_VAMP2: SIGNOR; PMID 30267828
